Reaction: (25R)-3alpha,7alpha-dihydroxy-5beta-cholestan-26-oyl-CoA (MNXM1104095) + 4 H(+) (MNXM1) = (25S)-3alpha,7alpha-Dihydroxy-5beta-cholestanoyl-CoA (MNXM737886)
Mass and charge balanced.
Compounds:
- (25R)-3alpha,7alpha-dihydroxy-5beta-cholestan-26-oyl-CoA (MNXM1104095; chebi:58752), C48H76N7O19P3S, charge -4, SMILES C[C@H](CCC[C@@H](C)[C@H]1CC[C@H]2[C@@H]3[C@H](O)C[C@@H]4C[C@H](O)CC[C@]4(C)[C@H]3CC[C@]12C)C(=O)SCCNC(=O)CCNC(=O)[C@H](O)C(C)(C)COP(=O)([O-])OP(=O)([O-])OC[C@H]1O[C@@H](N2C=NC3=C2N=CN=C3N)[C@H](O)[C@@H]1OP(=O)([O-])[O-]
- H(+) (MNXM1; mnx:PROTON), H, charge 1, SMILES [H+]
- (25S)-3alpha,7alpha-Dihydroxy-5beta-cholestanoyl-CoA (MNXM737886; keggC:C17346), C48H80N7O19P3S, charge 0, SMILES C[C@H](CCC[C@H](C)C(=O)SCCNC(=O)CCNC(=O)[C@H](O)C(C)(C)COP(=O)(O)OP(=O)(O)OC[C@H]1O[C@@H](N2C=NC3=C2N=CN=C3N)[C@H](O)[C@@H]1OP(=O)(O)O)[C@H]1CC[C@H]2[C@@H]3[C@H](O)C[C@@H]4C[C@H](O)CC[C@]4(C)[C@H]3CC[C@]12C

The same reaction in each source database:
- KEGG: (25R)-3alpha,7alpha-Dihydroxy-5beta-cholestanoyl-CoA <=> (25S)-3alpha,7alpha-Dihydroxy-5beta-cholestanoyl-CoA
- MetaCyc: (25S)-3alpha,7alpha-dihydroxy-5beta-cholestanoyl-CoA <=> (25R)-3alpha,7alpha-dihydroxy-5beta-cholestanoyl-CoA
- ModelSEED: (25R)-3alpha,7alpha-Dihydroxy-5beta-cholestanoyl-CoA = (25S)-3alpha,7alpha-Dihydroxy-5beta-cholestanoyl-CoA

Names: 3alpha,7alpha-dihydroxy-5beta-cholestanoyl-CoA 25-epimerase; R08739; alpha-methylacyl-CoA racemase
EC numbers: 5.1.99.4 (alpha-methylacyl-CoA racemase)
Source identifiers: KEGG R08739, MetaCyc RXN-9845, ModelSEED rxn14274
MetaNetX MNXR112243
